Reaction: D-mannitol + NADP(+) = D-fructose + H(+) + NADPH
Mass and charge balanced.
Compounds:
- D-mannitol (MNXM1104590; chebi:16899), C6H14O6, charge 0, SMILES OC[C@@H](O)[C@@H](O)[C@H](O)[C@H](O)CO
- NADP(+) (MNXM5; chebi:58349), C21H25N7O17P3, charge -3, SMILES NC(=O)C1=CC=C[N+]([C@@H]2O[C@H](COP(=O)([O-])OP(=O)([O-])OC[C@H]3O[C@@H](N4C=NC5=C4N=CN=C5N)[C@H](OP(=O)([O-])[O-])[C@@H]3O)[C@@H](O)[C@H]2O)=C1
- D-fructose (MNXM1363862; chebi:37721), C6H12O6, charge 0, SMILES OC[C@H]1OC(O)(CO)[C@@H](O)[C@@H]1O
- H(+) (MNXM1; mnx:PROTON), H, charge 1, SMILES [H+]
- NADPH (MNXM738702; chebi:57783), C21H26N7O17P3, charge -4, SMILES NC(=O)C1=CN([C@@H]2O[C@H](COP(=O)([O-])OP(=O)([O-])OC[C@H]3O[C@@H](N4C=NC5=C4N=CN=C5N)[C@H](OP(=O)([O-])[O-])[C@@H]3O)[C@@H](O)[C@H]2O)C=CC1

The same reaction in each source database:
- KEGG: Mannitol + NADP+ <=> D-Fructose + NADPH + H+
- Rhea: D-mannitol + NADP(+) = D-fructose + NADPH + H(+)
- ModelSEED: NADP + D-Mannitol = NADPH + H+ + D-Fructose
- ModelSEED: NADP + D-Mannitol = NADPH + H+ + C10906

Names: D-mannitol:NADP+ 2-oxidoreductase; D-Mannitol:NADP+ 2-oxidoreductase; R00870; 5-keto-D-fructose reductase (NADP+); 5-ketofructose reductase (NADP); ATP:N-acetyl-D-glucosamine 6-phosphotransferase; D-(-)fructose:(NADP+) 5-oxidoreductase; D-fructose dehydrogenase; D-fructose:(acceptor) 5-oxidoreductase; D-fructose:NADP+ 5-oxidoreductase; D-fructose:acceptor 5-oxidoreductase; Formamide hydro-lyase; Glutathione S-transferase; MANNITOL-2-DEHYDROGENASE-NADP+-RXN.c; N-Acetylneuraminate lyase; N-Acetylneuraminate pyruvate-lyase; N-Acetylneuraminate pyruvate-lyase (N-acetyl-D-mannosamine-forming); N-acetyl-D-glucosamine 2-epimerase; N-acetylglucosamine kinase; R-nitrile:glutathione R-transferase; [1,4-(N-Acetyl-beta-D-glucosaminyl)]n glycanohydrolase; beta-D-glucosaminide glucosaminohydrolase; bromoxynil,NADPH:oxygen oxidoreductase; cyanide hydratase; formamide dehydratase; formamide hydro-lyase; formamide hydro-lyase (cyanide-forming); fructose 5-(nicotinamide adenine dinucleotide phosphate) dehydrogenase; fructose 5-dehydrogenase; fructose 5-dehydrogenase (NADP); fructose 5-dehydrogenase (NADP+); fructose 5-dehydrogenase (acceptor); mannitol 2-dehydrogenase (NADP); mannitol 2-dehydrogenase (NADP+); fructose 5-dehydrogenase (NADP(+)); mannitol 2-dehydrogenase (NADP(+)); pentachlorophenol monooxygenase; glutathione transferase; chitinase; exo-1,4-beta-D-glucosaminidase
EC numbers: 1.1.1.124 (fructose 5-dehydrogenase (NADP(+))); 1.1.1.138 (mannitol 2-dehydrogenase (NADP(+))); 1.1.99.11 (Transferred entry: 1.1.5.14); 1.14.13.50 (pentachlorophenol monooxygenase); 2.5.1.18 (glutathione transferase); 2.7.1.59 (N-acetylglucosamine kinase); 3.2.1.14 (chitinase); 3.2.1.165 (exo-1,4-beta-D-glucosaminidase); 4.1.3.3 (N-acetylneuraminate lyase); 4.2.1.66 (cyanide hydratase); 5.1.3.8 (N-acylglucosamine 2-epimerase)
Source identifiers: KEGG R00870, Rhea 16765, ModelSEED rxn00630, ModelSEED rxn20173, ModelSEED rxn43086
MetaNetX MNXR197808
